# cyp125 (Steroid C26-monooxygenase, P9WPP1), Mycobacterium tuberculosis H37Rv

Lipid metabolism enzyme curated in SwissLipids (SLP:000000994). Curated reactions: 5.

- (25R)-3-oxocholest-4-en-26-ol + NADPH + H+ + O2 => 2 H2O + (25R)-3-oxocholest-4-en-26-al + NADP+ [RHEA:43917]
- NADPH + O2 + (25R)-3-oxocholest-4-en-26-al => H2O + (25R)-Delta(4)-dafachronate + NADP+ [RHEA:43921]
- cholest-4-en-3-one + 2 H+ + O2 + 2 reduced [2Fe-2S]-[ferredoxin] => (25S)-3-oxocholest-4-en-26-ol + H2O + 2 oxidized [2Fe-2S]-[ferredoxin] [RHEA:31944]
- 1 O2 + 1 (25S)-3-oxocholest-4-en-26-ol + 2 H+ + 2 reduced [adrenodoxin] => 2 H2O + 1 (25S)-3-oxocholest-4-en-26-al + 2 oxidized [adrenodoxin] [RHEA:51569]
- 1 O2 + 1 (25S)-3-oxocholest-4-en-26-al + 2 reduced [adrenodoxin] + 1 H+ => 1 H2O + 1 (25S)-Delta4-dafachronate + 2 oxidized [adrenodoxin] [RHEA:51573]